E-12-hydroxyjasmonate (cpd22918) in ModelSEED biochemistry

formula C12H17O4, charge -1, mass 226.0; SMILES O=C([O-])C[C@H]1CCC(=O)[C@@H]1C/C=C\CCO; InChIKey RZGFUGXQKMEMOO-BSANDHCLSA-M

Synonyms: (1R,2R)-12-hydroxyjasmonate; trans-12-OHJA; trans-12-hydroxy-JA; trans-12-hydroxyjasmonate; trans-12-hydroxyjasmonic acid; trans-tuberonic acid; {(1R,2R)-2-[(2Z)-5-hydroxypent-2-en-1-yl]-3-oxocyclopentyl}acetate

MetaCyc CPD-11253; ChEBI 132022

Formed in:
- H2O + Jasmonate <=> 2 H+ + E-12-hydroxyjasmonate (rxn37020)
- NADPH + O2 + H+ + Jasmonate => H2O + NADP + E-12-hydroxyjasmonate (rxn48336, EC 1.14.13.228)
- O2 + 2-Oxoglutarate + Jasmonate => CO2 + Succinate + E-12-hydroxyjasmonate (rxn56249)
Consumed in:
- UDP-glucose + E-12-hydroxyjasmonate <=> UDP + H+ + Tuberonic acid glucoside (rxn37028, EC 2.4.1.-)